# (Gal)2 (GalNAc)2 (Glc)1 (GlcNAc)1 (Neu5Ac)1 (Cer)1
KEGG glycan G04610

Properties
* Mass: 1387.3 (Cer)
* Composition: (Gal)2 (GalNAc)2 (Glc)1 (GlcNAc)1 (Neu5Ac)1 (Cer)1

Cross-references
* CCSD
* GlyTouCan: G64919UI
* JCGGDB: JCGG-STR001008
